MNXR156521: Lipopolysaccharide with a long O-antigenconsisting of 15 repeat unitsgroup O:43 export

Reaction: Periplasmic lipopolysaccharide group O:43 with a long O antigen polysaccharide (MNXM1092135) [side 1] = Periplasmic lipopolysaccharide group O:43 with a long O antigen polysaccharide (MNXM1092135) [side 2]
Mass and charge balanced. Transport between compartments.
Compounds:
- Periplasmic lipopolysaccharide group O:43 with a long O antigen polysaccharide (MNXM1092135; biggM:LPS43__L)

The same reaction in each source database:
- BiGG EX_LPS43__L_e (Lipopolysaccharide with a long O-antigenconsisting of 15 repeat unitsgroup O:43 export): Periplasmic lipopolysaccharide group O:43 with a long O antigen polysaccharide [model boundary] = Periplasmic lipopolysaccharide group O:43 with a long O antigen polysaccharide [extracellular]
- BiGG LPS43TL (Lipopolysaccharide with long O-antigen consisting of 25 repeat units group O:43 lpt translocase via ATP binding cassette): Periplasmic lipopolysaccharide group O:43 with a long O antigen polysaccharide [extracellular] = Periplasmic lipopolysaccharide group O:43 with a long O antigen polysaccharide [periplasm]
